# B4galt5, UDP-Gal:betaGlcNAc beta 1,4-galactosyltransferase, polypeptide 5 (Mus musculus)

Lipid-related gene in the LIPID MAPS Proteome Database (LMP000963). Gene ID 56336. UniProt Q3U7I0.

Synonyms: 9430078I07Rik; AW049941; AW539721
Map Location: 2 H3 2
GO function: transferase activity, transferring glycosyl groups (IEA)
GO process: carbohydrate metabolic process (IEA)
GO component: extracellular vesicular exosome (IEA)
Domains: Beta-1,4-galactosyltransferase; Galactosyltransferase, C-terminal; Galactosyltransferase, N-terminal; Nucleotide-diphospho-sugar transferases